MNXR112000: R08455

Reaction: S-adenosyl-L-homocysteine + Kreysigine + H(+) = S-adenosyl-L-methionine + Floramultine
Mass and charge balanced.
EC numbers: 2.1.1.-

The same reaction in each source database:
- KEGG R08455: Floramultine + S-Adenosyl-L-methionine <=> Kreysigine + S-Adenosyl-L-homocysteine
- ModelSEED rxn12101 (R08455): S-Adenosyl-L-methionine + Floramultine = S-Adenosyl-homocysteine + H+ + Kreysigine
